Diagram of the pathways involved in the metabolic interaction of glycolysis, mitochondrial respiration, and hyaluronan synthesis
Inhibition of the hyaluronan matrix enhances metabolic anticancer therapy by dichloroacetate in vitro and in vivo. Sören Twarock, et al. Br J Pharmacol. 2019 Dec;176(23):4474-4490. PMC6932941, F3

Diagram of the pathways involved in the metabolic interaction of glycolysis, mitochondrial respiration, and hyaluronan synthesis. Glucose is taken up by the glucose transporters (e.g., GLUT1) and further metabolized in the glycolysis. For energy production, pyruvate is shuttled to the mitochondria via the mitochondrial pyruvate carrier (MPC) where it is converted to acetyl‐CoA by the pyruvate dehydrogenase complex (PDC), whose activity is regulated by pyruvate dehydrogenase kinase (PDK). Acetyl‐CoA is then further consumed in the tricarboxylic acid cycle (TCA) to fuel ATP synthesis. In most cancer cells, this pathway is aberrant due to an up‐regulation of PDK leading to an inhibition of PDC activity. This switch is characteristic for hypoxic conditions but is regularly found also in the presence of oxygen in tumour cells (Warburg effect). Under these circumstances, pyruvate is reduced to lactate, which is exported by monocarboxylate transporters (e.g., MCT1). Restoration of mitochondrial oxidative phosphorylation (OXPHOS) by the PDK inhibitor dichloroacetate (DCA) yields an increased amount of acetyl‐CoA in the mitochondria, which is also shuttled to the cytosol under involvement of the citrate carrier (CiC) and the ATP‐citrate lyase (CL). A reactivation of mitochondrial metabolism in tumour cells has been connected to the induction of caspase‐dependent apoptosis. Our study reveals that this process also yields an increase in the hyaluronan (HA) synthesis precursors glucose 6‐phosphate and N‐acetyl‐glucosamine. The latter also triggers the O‐GlcNAc transferase (OGT) mediating GlcNAcylation of proteins (e.g., hyaluronan synthase [HAS]). These processes result in a pronounced increase of the extracellular matrix compound HA that inhibits apoptosis via its receptors CD44 and RHAMM. HA synthesis can be blocked by 4‐methylumbelliferone (4‐MU), thus providing a countermeasure for this antiapoptotic counter‐regulation. GFAT, glutamine:fructose‐6‐phosphate aminotransferase; GNAT, acetyl‐CoA:D‐glucosamine N‐acetyltransferase; UGT, UDP‐glucuronyltransferase

Text mining of the figure suggests these Homo sapiens genes: OGT, CIC, CD44, PDC
